lijiquinone biosynthetic gene cluster (FunBGCs FBGC00628)

Organism: Ascomycota sp. F53
Core enzymes: NR-PKS, HR-PKS

Genes, in cluster order
- lijO: acyltransferase LijO
- lijN: FAD-linked oxidoreductase LijN
- lijM: transcription factor LijM
- lijL: major facilitator superfamily transporter LijL
- lijK: short-chain dehydrogenase/reductase LijK
- lijJ: transcription factor LijJ
- lijI: acetyltransferase LijI
- lijA (AMJ52080.1): polyketide synthase LijA
- lijB (AMJ52081.1): alpha/beta hydrolase LijB
- lijC (AMJ52082.1): short-chain dehydrogenase/reductase LijC
- lijD (AMJ52083.1): FAD-dependent monooxygenase LijD
- lijE (AMJ52084.1): polyketide synthase LijE

References: PMID 32281262, doi:10.1111/1751-7915.13568